TCA Cycle (Ubiquinol-5) (SMP0001021, PW001005)

Organism: Escherichia coli
Category: Metabolite Pathway / Metabolic

Summary:
The citric acid cycle (also named tricarboxylic acid (TCA) cycle or the Krebs cycle), is a collection of 9 enzyme-catalyzed chemical reactions that occur in all living cells undergoing aerobic respiration. The citric acid cycle itself was officially identified in 1937 by Hans Adolf Krebs, who received the Nobel Prize for this discovery in 1953. In eukaryotes, the citric acid cycle occurs in the mitochondria. In prokaryotes, the TCA cycle occurs in the cytoplasm. The TCA cycle starts with acetyl-CoA, which is the “fuel†for the entire cycle. This important molecule comes from the breakdown of glycogen (a stored form of glucose), fats, and many amino acids. At beginning, acetyl-CoA first transfers its 2-carbon acetyl group to the 4-carbon acceptor compound called oxaloacetate to form the 6-carbon compound (citrate) for which the cycle is named. The resulting citrate will have numbers of chemical transformations, whereby it loses one carboxyl group (leading to the 5-carbon compound called alpha-ketoglutarate) and then a second carboxyl group (leading to the 4-carbon compound called succinate). Succinate molecule is further oxidized to fumarate, then malate and finally oxaloacetate. The regeneration of the 4-carbon oxaloacetate, allows the TCA cycle to continue. Oxidation step generates energy that is transferring energy-rich electrons for NAD+ to form NADH in TCA cycle. Each acetyl group will generate 3 NADH in TCA cycle.

Reactions and transport:
1. Water + Oxalacetic acid + Acetyl-CoA => Coenzyme A + Citric acid + Hydrogen Ion; catalyst: citrate synthase (gltA)
2. Citric acid => Water + cis-Aconitic acid; catalyst: Citrate hydro-lyase (acnB), Citrate hydro-lyase (cis-aconitate-forming) (acnA); EC 4.2.1.3
3. cis-Aconitic acid + Water => D-threo-Isocitric acid; catalyst: Citrate hydro-lyase (cis-aconitate-forming) (acnA), Citrate hydro-lyase (acnB)
4. NADP + D-threo-Isocitric acid => Oxoglutaric acid + Carbon dioxide + NADPH; catalyst: citrate dehydrogenase (icd); EC 1.1.1.42
5. Coenzyme A + Oxoglutaric acid + NAD => NADH + Succinyl-CoA + Carbon dioxide; catalyst: 2-oxoglutarate dehydrogenase (lpd, sucB, sucA); EC 1.2.4.2
6. Adenosine diphosphate + Succinyl-CoA + Phosphate => Coenzyme A + Succinic acid + Adenosine triphosphate; catalyst: succinyl-CoA synthetase (sucD, sucC); EC 6.2.1.5
7. Succinic acid + Ubiquinone-5 => Fumaric acid + Ubiquinol-5; catalyst: succinate:quinone oxidoreductase (sdhA, sdhB, sdhD, sdhC)
8. Water + Fumaric acid => L-Malic acid; catalyst: fumarase hydratase (fumC, fumB, fumA); EC 4.2.1.2
9. L-Malic acid + NAD => NADH + Hydrogen Ion + Oxalacetic acid; catalyst: malate dehydrogenase (mdh); EC 1.1.1.37
10. Quinone + L-Malic acid => Oxalacetic acid + Hydroquinone; catalyst: Malate:quinone oxidoreductase (mqo)

Linked pathways:
ornithine metabolism (SMP00813); glycolysis and pyruvate dehydrogenase (SMP00807); Aspartate metabolism (SMP00809)

Proteins:
Aconitate hydratase 1 (acnA, P25516); lipoamide dehydrogenase (lpd, P0A9P0); succinate dehydrogenase, FeS subunit (sdhB, P07014); Fumarate hydratase class I, anaerobic (fumB, P14407); succinate:quinone oxidoreductase, FAD binding protein (sdhA, P0AC41); succinate dehydrogenase fumarate reductase, membrane anchor subunit (sdhD, P0AC44); succinate dehydrogenase (sdhC, P69054); Dihydrolipoyllysine-residue succinyltransferase component of 2-oxoglutarate dehydrogenase complex (sucB, P0AFG6); 2-oxoglutarate dehydrogenase E1 component (sucA, P0AFG3); Succinyl-CoA ligase [ADP-forming] subunit alpha (sucD, P0AGE9); Succinyl-CoA ligase [ADP-forming] subunit beta (sucC, P0A836); Fumarate hydratase class I, aerobic (fumA, P0AC33); Isocitrate dehydrogenase [NADP] (icd, P08200); Fumarate hydratase class II (fumC, P05042); Malate:quinone oxidoreductase (mqo, P33940); Citrate synthase monomer (gltA, P0ABH7); Malate dehydrogenase (mdh, P61889); Aconitate hydratase 2 (acnB, P36683)

Metabolites:
Acetyl-CoA; Adenosine diphosphate; Adenosine triphosphate; Carbon dioxide; Citric acid; Coenzyme A; D-threo-Isocitric acid; Fumaric acid; Hydrogen Ion; Hydroquinone; L-Malic acid; NAD; NADH; NADP; NADPH; Oxalacetic acid; Oxoglutaric acid; Phosphate; Quinone; Succinic acid; Succinyl-CoA; Ubiquinol-5; Ubiquinone-5; Water; cis-Aconitic acid

References:
PMID 13152052, PMID 3889909, PMID 3332995, PMID 9421904, PMID 1541275, PMID 9097039, PMID 8202364, PMID 9278503, PMID 16738553, PMID 9352899, PMID 3112144, PMID 8905232, PMID 6376123, PMID 6376124, PMID 6352260, PMID 3002435, PMID 9097040